# Atogepant
KEGG drug group DG03330

Class
- Metabolizing enzyme substrate
- DG01633  CYP3A/CYP3A4 substrate
- DG02913  CYP3A4 substrate

Members
- D11313  Atogepant (USAN)  <US>
- D13026  Atogepant hydrate (JAN)  <JP>

Comment
- ATC code: N02CD07
